A compound

[Properties]
  Formula: C3H9NO
  Exact mass: 75.0684
  Mol weight: 75.11

[Reactions]
  this compound <=> Dimethylamine + Formaldehyde (R02512, EC 4.1.2.32)
  Trimethylamine + 2 Ferricytochrome c + H2O <=> this compound + 2 Ferrocytochrome c + 2 H+ (R02560, EC 1.7.2.3)
  Trimethylamine + NADPH + H+ + Oxygen <=> this compound + NADP+ + H2O (R05623, EC 1.14.13.148)

[Pathways]
  Methane metabolism (map00680)
  Metabolic pathways (map01100)
  Microbial metabolism in diverse environments (map01120)
  Two-component system (map02020)

This compound is Trimethylamine N-oxide.
KEGG compound C01104
Also called: N,N,N-Trimethylamine N-oxide; (CH3)3NO

[Cross-references]
  CAS: 1184-78-7
  PubChem: 4338
  ChEBI: 15724
  PDB-CCD: TMO[PDBj]
  J-GLOBAL: J7.304K
